Pathway figure: Schematic overview of estradiol-mediated genomic signaling pathway via nuclear ERA and rapid nongenomic signaling pathways via GPER and membrane isoform of ERA
Paper: Regulation of Estrogen Receptor α Expression in the Hypothalamus by Sex Steroids: Implication in the Regulation of Energy Homeostasis. Xian Liu, et al. Int J Endocrinol. 2015;2015:949085. PMC4600542, Figure 1

Caption: Schematic overview of estradiol-mediated genomic signaling pathway via nuclear ERα and rapid nongenomic signaling pathways via GPER and membrane isoform of ERα.
